LSR, lipolysis stimulated lipoprotein receptor (Homo sapiens)
============================================================

Lipid-related gene in the LIPID MAPS Proteome Database (LMP003119). Gene ID 51599. UniProt Q86X29.

Synonyms: ILDR3; LISCH7
Alternate names: lipolysis-stimulated lipoprotein receptor; LISCH protein; lipolysis-stimulated remnant; liver-specific bHLH-Zip transcription factor; immunoglobulin-like domain containing receptor 3
Map Location: 19q13.12
Function: Probable role in the clearance of triglyceride-rich lipoprotein from blood. Binds chylomicrons, LDL and VLDL in presence of free fatty acids and allows their subsequent uptake in the cells (By similarity).
Similarity: Belongs to the immunoglobulin superfamily. LISCH7 family.
Similarity: Contains 1 Ig-like V-type (immunoglobulin-like) domain.
Subcellular Location: Cell membrane ; Single-pass membrane protein .
Subunit: Homotrimer or homotetramer.
GO process: embryo development (ISS); liver development (ISS)
GO component: chylomicron (IEA); extracellular vesicular exosome (IDA); integral component of membrane (IEA); low-density lipoprotein particle (IEA); plasma membrane (ISS); very-low-density lipoprotein particle (IEA)
Domains: Immunoglobulin subtype; Immunoglobulin-like domain; Immunoglobulin-like fold; LISCH7